TER 286
organism not stated, Comparative Toxicogenomics Database, MeSH C107479

Effects on cell and tissue processes:
- TER 286 results in increased apoptotic process (PMID 19515553)
